Subunit: GTF2F2
Organism: Homo sapiens

Complexes listed under this subunit:
TFIIF: GTF2F2 x4, GTF2F1 x4 [CORUM, Compleat, ComplexPortal, PDB, SIGNOR; PMID 11183778, 1734283, 14755292, 9836642, 2477704; PDB:1f3u]